RNA-3-Adenosine-23-Cyclophosphate (cpd37024) in ModelSEED biochemistry

formula C10H10N5O9P2R, charge -2; SMILES *OP(=O)([O-])OC[C@H]1O[C@@H](n2cnc3c(N)ncnc32)[C@@H]2OP(=O)([O-])O[C@@H]21

Synonyms: an [RNA]-3'-adenosine-2',3'-cyclophosphate

MetaCyc RNA-3-Adenosine-23-Cyclophosphate

Formed in:
- RNA-Containing-Adenosine <=> 5Prime-OH-Terminated-RNAs + RNA-3-Adenosine-23-Cyclophosphate (rxn47219)
Consumed in:
- H2O + RNA-3-Adenosine-23-Cyclophosphate <=> H+ + RNA-3prime-Adenosine-3prime-P (rxn41345)